# Arginine vasopressin V2 receptor (UniProt Q16271, HMDBP10831)

Organism: Homo sapiens
General function: Involved in receptor activity

## Associated metabolites
Vasopressin

## References
PMID 7993996